Possible Homo sapiens genes, matched automatically to the figure's text: DHODH, OMP, UPRT, CTD

Caption: Model of pyrimidine synthesis and salvage pathways in Toxoplasma gondii. Top, arrowheads pointing down: the six-step de novo pyrimidine synthesis pathway results in production of UMP. Molecule building and intermediate metabolites are shown (PRPP, phosphoribosyl-1-pyrophosphate). Biosynthetic enzymes mediating each step of the pathway are shown in bold. CPSII, carbamoyl phosphate synthetase II; ACT, aspartate transcarbamoylase; DHO, dihydroorotase; DHODH, dihydroorotate dehydrogenase; OPRT, orotate phosphoribosyltransferase; OMPDC, orotidine-5′-monophosphate decarboxylase. Bottom, arrowheads pointing up: the three-step pyrimidine salvage pathway to UMP. Intermediate metabolites are shown. Salvage enzymes mediating each step of the pathway are shown in bold. UPRT, uracil phosphoribosyltransferase; UP, uridine phosphorylase; CTD, cytidine deaminase.
Paper: Avirulent Uracil Auxotrophs Based on Disruption of Orotidine-5′-Monophosphate Decarboxylase Elicit Protective Immunity to Toxoplasma gondii    . Barbara A. Fox, et al. Infect Immun. 2010 Sep;78(9):3744-3752. PMC2937452, F1
Pathway figure: Model of pyrimidine synthesis and salvage pathways in Toxoplasma gondii
